# AraC family transcriptional regulator, glutamate-dependent acid resistance regulator
KEGG ortholog K21906
Symbol: gadW

## Functional classification
- KEGG Orthology (KO) > Brite Hierarchies > Protein families: genetic information processing > Transcription factors
- Transcription factors > Prokaryotic type > Helix-turn-helix > AraC family

## Genes in model organisms
- Escherichia coli K-12 MG1655: gadW

## Cross-references
- COG: COG2207

## References
- Tramonti A et al. GadX/GadW-dependent regulation of the Escherichia coli acid fitness island: transcriptional control at the gadY-gadW divergent promoters and identification of four novel 42 bp GadX/GadW-specific binding sites. Mol Microbiol 70:965-82 (2008) doi:10.1111/j.1365-2958.2008.06458.x
